Curated chemical-gene interactions, Comparative Toxicogenomics Database
Organism: organism not stated

Interactions in context:
- [the compound co-treated with IL33 protein] results in increased expression of IL13 mRNA (PMID 27380527)
- [the compound co-treated with IL33 protein] results in increased secretion of IL13 protein (PMID 27380527)
- tranilast inhibits the reaction [[the compound co-treated with IL33 protein] results in increased expression of IL13 mRNA] (PMID 27380527)
- tranilast inhibits the reaction [[the compound co-treated with IL33 protein] results in increased secretion of IL13 protein] (PMID 27380527)

Effects on cell and tissue processes:
- [the compound co-treated with IL33 protein] results in increased positive regulation of mast cell degranulation, in Bone Marrow Cells, Mast Cells, Cells, Cultured (PMID 27380527)
- tranilast inhibits the reaction [[the compound co-treated with IL33 protein] results in increased positive regulation of mast cell degranulation], in Bone Marrow Cells, Mast Cells, Cells, Cultured (PMID 27380527)

Compound: dinitrophenyl-bovine serum albumin (MeSH C034638)
